QTRT1 (Homo sapiens): relations recorded in HumanCyc
Pathway Commons derived these pairs by rule from the database's reactions. Any PMIDs belong to those reactions, and may not test the pair.

QTRT1 catalyses a step that precedes the step catalysed by GDA [PMID 2372926, 3966794, 10075721, 11255023, 19414587, 19470646 and 2 more]; HPRT1 [PMID 9132023, 11255023, 20354154].